HTRA2: innate immunity interactions
Curated in InnateDB. Organism: Homo sapiens.

- BIRC6 interacts with HTRA2 (physical association). anti tag coimmunoprecipitation, kidney cell line, PMID 15300255; pull down, PMID 15507451; enzymatic study, PMID 15507451; coimmunoprecipitation, PMID 15300255; coimmunoprecipitation, PMID 15200957
- HTRA2 interacts with XIAP (biochemical reaction; XIAP as enzyme target, HTRA2 as enzyme). protease assay, PMID 12835328; coimmunoprecipitation, kidney cell line, PMID 12835328
- HTRA2 physically interacts with BIRC2 (physical interaction). affinity chromatography technology, PMID 12865429; affinity chromatography technology, PMID 11606597; pull down, PMID 12865429
- HTRA2 physically interacts with BIRC3 (physical interaction). affinity chromatography technology, PMID 12865429; affinity chromatography technology, PMID 11606597; pull down, PMID 12865429
- HTRA2 physically interacts with Birc6 (physical interaction). affinity chromatography technology, PMID 15200957
- HTRA2 physically interacts with XIAP (physical interaction). gst pull down, PMID 12865429; affinity chromatography technology, PMID 12865429; fluorescence polarization spectroscopy, PMID 11801603; unspecified method, PMID 15200957; coimmunoprecipitation, kidney cell line, PMID 11583623; mutation analysis, PMID 11583623; coimmunoprecipitation, kidney cell line, PMID 15201285; coimmunoprecipitation, kidney cell line, PMID 17311912; pull down, PMID 12865429; coimmunoprecipitation, PMID 15300255; pull down, PMID 15201285; pull down, PMID 11803371; far western blotting, PMID 11606597; surface plasmon resonance, PMID 24698088; pull down, PMID 24698088
- HTRA2 physically interacts with Xiap (physical interaction). anti tag coimmunoprecipitation, kidney cell line, PMID 11604410